# Cardiolipin synthase (CRD1, YDL142C, UniProt Q07560); also called CLS (part 3 of 13)

Organism: Saccharomyces cerevisiae S288C

## Metabolites
CL(10:0/14:1(9Z)/18:1(9Z)/20:1(11Z)); CL(10:0/14:1(9Z)/18:1(9Z)/20:1(13Z)); CL(10:0/14:1(9Z)/18:1(9Z)/22:0); CL(10:0/14:1(9Z)/18:1(9Z)/22:1(11Z)); CL(10:0/14:1(9Z)/18:1(9Z)/22:1(9Z)); CL(10:0/14:1(9Z)/18:1(9Z)/24:0); CL(10:0/14:1(9Z)/18:1(9Z)/24:1(11Z)); CL(10:0/14:1(9Z)/18:1(9Z)/24:1(9Z)); CL(10:0/14:1(9Z)/18:1(9Z)/26:0); CL(10:0/14:1(9Z)/18:1(9Z)/26:1(11Z)); CL(10:0/14:1(9Z)/18:1(9Z)/26:1(9Z)); CL(10:0/14:1(9Z)/18:1(9Z)/28:0); CL(10:0/14:1(9Z)/18:1(9Z)/28:1(11Z)); CL(10:0/14:1(9Z)/18:1(9Z)/28:1(9Z)); CL(10:0/14:1(9Z)/18:1(9Z)/30:0); CL(10:0/14:1(9Z)/20:0/20:0); CL(10:0/14:1(9Z)/20:0/20:1(11Z)); CL(10:0/14:1(9Z)/20:0/20:1(13Z)); CL(10:0/14:1(9Z)/20:0/22:0); CL(10:0/14:1(9Z)/20:0/22:1(11Z)); CL(10:0/14:1(9Z)/20:0/22:1(9Z)); CL(10:0/14:1(9Z)/20:0/24:0); CL(10:0/14:1(9Z)/20:0/24:1(11Z)); CL(10:0/14:1(9Z)/20:0/24:1(9Z)); CL(10:0/14:1(9Z)/20:0/26:0); CL(10:0/14:1(9Z)/20:0/26:1(11Z)); CL(10:0/14:1(9Z)/20:0/26:1(9Z)); CL(10:0/14:1(9Z)/20:0/28:0); CL(10:0/14:1(9Z)/20:0/28:1(11Z)); CL(10:0/14:1(9Z)/20:0/28:1(9Z)); CL(10:0/14:1(9Z)/20:1(11Z)/20:1(11Z)); CL(10:0/14:1(9Z)/20:1(11Z)/20:1(13Z)); CL(10:0/14:1(9Z)/20:1(11Z)/22:0); CL(10:0/14:1(9Z)/20:1(11Z)/22:1(11Z)); CL(10:0/14:1(9Z)/20:1(11Z)/22:1(9Z)); CL(10:0/14:1(9Z)/20:1(11Z)/24:0); CL(10:0/14:1(9Z)/20:1(11Z)/24:1(11Z)); CL(10:0/14:1(9Z)/20:1(11Z)/24:1(9Z)); CL(10:0/14:1(9Z)/20:1(11Z)/26:0); CL(10:0/14:1(9Z)/20:1(11Z)/26:1(11Z)); CL(10:0/14:1(9Z)/20:1(11Z)/26:1(9Z)); CL(10:0/14:1(9Z)/20:1(11Z)/28:0); CL(10:0/14:1(9Z)/20:1(11Z)/28:1(11Z)); CL(10:0/14:1(9Z)/20:1(11Z)/28:1(9Z)); CL(10:0/14:1(9Z)/20:1(13Z)/20:1(11Z)); CL(10:0/14:1(9Z)/20:1(13Z)/20:1(13Z)); CL(10:0/14:1(9Z)/20:1(13Z)/22:0); CL(10:0/14:1(9Z)/20:1(13Z)/22:1(11Z)); CL(10:0/14:1(9Z)/20:1(13Z)/22:1(9Z)); CL(10:0/14:1(9Z)/20:1(13Z)/24:0); CL(10:0/14:1(9Z)/20:1(13Z)/24:1(11Z)); CL(10:0/14:1(9Z)/20:1(13Z)/24:1(9Z)); CL(10:0/14:1(9Z)/20:1(13Z)/26:0); CL(10:0/14:1(9Z)/20:1(13Z)/26:1(11Z)); CL(10:0/14:1(9Z)/20:1(13Z)/26:1(9Z)); CL(10:0/14:1(9Z)/20:1(13Z)/28:0); CL(10:0/14:1(9Z)/20:1(13Z)/28:1(11Z)); CL(10:0/14:1(9Z)/20:1(13Z)/28:1(9Z)); CL(10:0/14:1(9Z)/22:0/22:0); CL(10:0/14:1(9Z)/22:0/22:1(11Z)); CL(10:0/14:1(9Z)/22:0/22:1(9Z)); CL(10:0/14:1(9Z)/22:0/24:0); CL(10:0/14:1(9Z)/22:0/24:1(11Z)); CL(10:0/14:1(9Z)/22:0/24:1(9Z)); CL(10:0/14:1(9Z)/22:0/26:0); CL(10:0/14:1(9Z)/22:0/26:1(11Z)); CL(10:0/14:1(9Z)/22:0/26:1(9Z)); CL(10:0/14:1(9Z)/22:1(11Z)/22:1(11Z)); CL(10:0/14:1(9Z)/22:1(11Z)/22:1(9Z)); CL(10:0/14:1(9Z)/22:1(11Z)/24:0); CL(10:0/14:1(9Z)/22:1(11Z)/24:1(11Z)); CL(10:0/14:1(9Z)/22:1(11Z)/24:1(9Z)); CL(10:0/14:1(9Z)/22:1(11Z)/26:0); CL(10:0/14:1(9Z)/22:1(11Z)/26:1(11Z)); CL(10:0/14:1(9Z)/22:1(11Z)/26:1(9Z)); CL(10:0/14:1(9Z)/22:1(9Z)/22:1(11Z)); CL(10:0/14:1(9Z)/22:1(9Z)/22:1(9Z)); CL(10:0/14:1(9Z)/22:1(9Z)/24:0); CL(10:0/14:1(9Z)/22:1(9Z)/24:1(11Z)); CL(10:0/14:1(9Z)/22:1(9Z)/24:1(9Z)); CL(10:0/14:1(9Z)/22:1(9Z)/26:0); CL(10:0/14:1(9Z)/22:1(9Z)/26:1(11Z)); CL(10:0/14:1(9Z)/22:1(9Z)/26:1(9Z)); CL(10:0/14:1(9Z)/23:1(11Z)/23:1(11Z)); CL(10:0/14:1(9Z)/23:1(11Z)/23:1(9Z)); CL(10:0/14:1(9Z)/23:1(11Z)/25:0); CL(10:0/14:1(9Z)/23:1(11Z)/25:1(11Z)); CL(10:0/14:1(9Z)/23:1(11Z)/25:1(9Z)); CL(10:0/14:1(9Z)/23:1(9Z)/23:1(11Z)); CL(10:0/14:1(9Z)/23:1(9Z)/23:1(9Z)); CL(10:0/14:1(9Z)/23:1(9Z)/25:0); CL(10:0/14:1(9Z)/23:1(9Z)/25:1(11Z)); CL(10:0/14:1(9Z)/23:1(9Z)/25:1(9Z)); CL(10:0/14:1(9Z)/24:0/24:0); CL(10:0/14:1(9Z)/24:1(11Z)/24:0); CL(10:0/14:1(9Z)/24:1(11Z)/24:1(11Z)); CL(10:0/14:1(9Z)/24:1(11Z)/24:1(9Z)); CL(10:0/14:1(9Z)/24:1(9Z)/24:0); CL(10:0/14:1(9Z)/24:1(9Z)/24:1(11Z)); CL(10:0/14:1(9Z)/24:1(9Z)/24:1(9Z)); CL(10:0/15:0/15:0/18:0); CL(10:0/15:0/15:0/20:0); CL(10:0/15:0/15:0/20:1(11Z)); CL(10:0/15:0/15:0/20:1(13Z)); CL(10:0/15:0/15:0/22:0); CL(10:0/15:0/15:0/22:1(11Z)); CL(10:0/15:0/15:0/22:1(9Z)); CL(10:0/15:0/15:0/24:0); CL(10:0/15:0/15:0/24:1(11Z)); CL(10:0/15:0/15:0/24:1(9Z)); CL(10:0/15:0/15:0/26:0); CL(10:0/15:0/15:0/26:1(11Z)); CL(10:0/15:0/15:0/26:1(9Z)); CL(10:0/15:0/15:0/28:0); CL(10:0/15:0/15:0/28:1(11Z)); CL(10:0/15:0/15:0/28:1(9Z)); CL(10:0/15:0/15:0/30:0); CL(10:0/15:0/15:1(11Z)/20:0); CL(10:0/15:0/15:1(11Z)/20:1(11Z)); CL(10:0/15:0/15:1(11Z)/20:1(13Z)); CL(10:0/15:0/15:1(11Z)/22:0); CL(10:0/15:0/15:1(11Z)/22:1(11Z)); CL(10:0/15:0/15:1(11Z)/22:1(9Z)); CL(10:0/15:0/15:1(11Z)/24:0); CL(10:0/15:0/15:1(11Z)/24:1(11Z)); CL(10:0/15:0/15:1(11Z)/24:1(9Z)); CL(10:0/15:0/15:1(11Z)/26:0); CL(10:0/15:0/15:1(11Z)/26:1(11Z)); CL(10:0/15:0/15:1(11Z)/26:1(9Z)); CL(10:0/15:0/15:1(11Z)/28:0); CL(10:0/15:0/15:1(11Z)/28:1(11Z)); CL(10:0/15:0/15:1(11Z)/28:1(9Z)); CL(10:0/15:0/15:1(11Z)/30:0); CL(10:0/15:0/15:1(9Z)/20:0); CL(10:0/15:0/15:1(9Z)/20:1(11Z)); CL(10:0/15:0/15:1(9Z)/20:1(13Z)); CL(10:0/15:0/15:1(9Z)/22:0); CL(10:0/15:0/15:1(9Z)/22:1(11Z)); CL(10:0/15:0/15:1(9Z)/22:1(9Z)); CL(10:0/15:0/15:1(9Z)/24:0); CL(10:0/15:0/15:1(9Z)/24:1(11Z)); CL(10:0/15:0/15:1(9Z)/24:1(9Z)); CL(10:0/15:0/15:1(9Z)/26:0); CL(10:0/15:0/15:1(9Z)/26:1(11Z)); CL(10:0/15:0/15:1(9Z)/26:1(9Z)); CL(10:0/15:0/15:1(9Z)/28:0); CL(10:0/15:0/15:1(9Z)/28:1(11Z)); CL(10:0/15:0/15:1(9Z)/28:1(9Z)); CL(10:0/15:0/15:1(9Z)/30:0); CL(10:0/15:0/16:0/23:1(11Z)); CL(10:0/15:0/16:0/23:1(9Z)); CL(10:0/15:0/16:0/25:0); CL(10:0/15:0/16:0/25:1(11Z)); CL(10:0/15:0/16:0/25:1(9Z)); CL(10:0/15:0/16:0/27:0); CL(10:0/15:0/16:0/27:1(11Z)); CL(10:0/15:0/16:0/27:1(9Z)); CL(10:0/15:0/16:0/29:0); CL(10:0/15:0/16:1(11Z)/23:1(11Z)); CL(10:0/15:0/16:1(11Z)/23:1(9Z)); CL(10:0/15:0/16:1(11Z)/25:0); CL(10:0/15:0/16:1(11Z)/25:1(11Z)); CL(10:0/15:0/16:1(11Z)/25:1(9Z)); CL(10:0/15:0/16:1(11Z)/27:0); CL(10:0/15:0/16:1(11Z)/27:1(11Z)); CL(10:0/15:0/16:1(11Z)/27:1(9Z)); CL(10:0/15:0/16:1(11Z)/29:0); CL(10:0/15:0/16:1(9Z)/23:1(11Z)); CL(10:0/15:0/16:1(9Z)/23:1(9Z)); CL(10:0/15:0/16:1(9Z)/25:0); CL(10:0/15:0/16:1(9Z)/25:1(11Z)); CL(10:0/15:0/16:1(9Z)/25:1(9Z)); CL(10:0/15:0/16:1(9Z)/27:0); CL(10:0/15:0/16:1(9Z)/27:1(11Z)); CL(10:0/15:0/16:1(9Z)/27:1(9Z)); CL(10:0/15:0/16:1(9Z)/29:0); CL(10:0/15:0/18:0/23:1(11Z)); CL(10:0/15:0/18:0/23:1(9Z)); CL(10:0/15:0/18:0/25:0); CL(10:0/15:0/18:0/25:1(11Z)); CL(10:0/15:0/18:0/25:1(9Z)); CL(10:0/15:0/18:0/27:0); CL(10:0/15:0/18:0/27:1(11Z)); CL(10:0/15:0/18:0/27:1(9Z)); CL(10:0/15:0/18:0/29:0); CL(10:0/15:0/18:1(11Z)/23:1(11Z)); CL(10:0/15:0/18:1(11Z)/23:1(9Z)); CL(10:0/15:0/18:1(11Z)/25:0); CL(10:0/15:0/18:1(11Z)/25:1(11Z)); CL(10:0/15:0/18:1(11Z)/25:1(9Z)); CL(10:0/15:0/18:1(11Z)/27:0); CL(10:0/15:0/18:1(11Z)/27:1(11Z)); CL(10:0/15:0/18:1(11Z)/27:1(9Z)); CL(10:0/15:0/18:1(11Z)/29:0); CL(10:0/15:0/18:1(9Z)/23:1(11Z)); CL(10:0/15:0/18:1(9Z)/23:1(9Z)); CL(10:0/15:0/18:1(9Z)/25:0); CL(10:0/15:0/18:1(9Z)/25:1(11Z)); CL(10:0/15:0/18:1(9Z)/25:1(9Z)); CL(10:0/15:0/18:1(9Z)/27:0); CL(10:0/15:0/18:1(9Z)/27:1(11Z)); CL(10:0/15:0/18:1(9Z)/27:1(9Z)); CL(10:0/15:0/18:1(9Z)/29:0); CL(10:0/15:0/20:0/23:1(11Z)); CL(10:0/15:0/20:0/23:1(9Z)); CL(10:0/15:0/20:0/25:0); CL(10:0/15:0/20:0/25:1(11Z)); CL(10:0/15:0/20:0/25:1(9Z)); CL(10:0/15:0/20:0/27:0); CL(10:0/15:0/20:0/27:1(11Z)); CL(10:0/15:0/20:0/27:1(9Z)); CL(10:0/15:0/20:1(11Z)/23:1(11Z)); CL(10:0/15:0/20:1(11Z)/23:1(9Z)); CL(10:0/15:0/20:1(11Z)/25:0); CL(10:0/15:0/20:1(11Z)/25:1(11Z)); CL(10:0/15:0/20:1(11Z)/25:1(9Z)); CL(10:0/15:0/20:1(11Z)/27:0); CL(10:0/15:0/20:1(11Z)/27:1(11Z)); CL(10:0/15:0/20:1(11Z)/27:1(9Z)); CL(10:0/15:0/20:1(13Z)/23:1(11Z)); CL(10:0/15:0/20:1(13Z)/23:1(9Z)); CL(10:0/15:0/20:1(13Z)/25:0); CL(10:0/15:0/20:1(13Z)/25:1(11Z)); CL(10:0/15:0/20:1(13Z)/25:1(9Z)); CL(10:0/15:0/20:1(13Z)/27:0); CL(10:0/15:0/20:1(13Z)/27:1(11Z)); CL(10:0/15:0/20:1(13Z)/27:1(9Z)); CL(10:0/15:0/22:0/23:1(11Z)); CL(10:0/15:0/22:0/23:1(9Z)); CL(10:0/15:0/22:0/25:0); CL(10:0/15:0/22:0/25:1(11Z)); CL(10:0/15:0/22:0/25:1(9Z)); CL(10:0/15:0/22:1(11Z)/23:1(11Z)); CL(10:0/15:0/22:1(11Z)/23:1(9Z)); CL(10:0/15:0/22:1(11Z)/25:0); CL(10:0/15:0/22:1(11Z)/25:1(11Z)); CL(10:0/15:0/22:1(11Z)/25:1(9Z)); CL(10:0/15:0/22:1(9Z)/23:1(11Z)); CL(10:0/15:0/22:1(9Z)/23:1(9Z)); CL(10:0/15:0/22:1(9Z)/25:0); CL(10:0/15:0/22:1(9Z)/25:1(11Z)); CL(10:0/15:0/22:1(9Z)/25:1(9Z)); CL(10:0/15:0/23:1(11Z)/24:0); CL(10:0/15:0/23:1(11Z)/24:1(11Z)); CL(10:0/15:0/23:1(11Z)/24:1(9Z)); CL(10:0/15:0/23:1(9Z)/24:0); CL(10:0/15:0/23:1(9Z)/24:1(11Z)); CL(10:0/15:0/23:1(9Z)/24:1(9Z)); CL(10:0/15:1(11Z)/15:1(11Z)/20:0); CL(10:0/15:1(11Z)/15:1(11Z)/20:1(11Z)); CL(10:0/15:1(11Z)/15:1(11Z)/20:1(13Z)); CL(10:0/15:1(11Z)/15:1(11Z)/22:0); CL(10:0/15:1(11Z)/15:1(11Z)/22:1(11Z)); CL(10:0/15:1(11Z)/15:1(11Z)/22:1(9Z)); CL(10:0/15:1(11Z)/15:1(11Z)/24:0); CL(10:0/15:1(11Z)/15:1(11Z)/24:1(11Z)); CL(10:0/15:1(11Z)/15:1(11Z)/24:1(9Z)); CL(10:0/15:1(11Z)/15:1(11Z)/26:0); CL(10:0/15:1(11Z)/15:1(11Z)/26:1(11Z)); CL(10:0/15:1(11Z)/15:1(11Z)/26:1(9Z)); CL(10:0/15:1(11Z)/15:1(11Z)/28:0); CL(10:0/15:1(11Z)/15:1(11Z)/28:1(11Z)); CL(10:0/15:1(11Z)/15:1(11Z)/28:1(9Z)); CL(10:0/15:1(11Z)/15:1(11Z)/30:0); CL(10:0/15:1(11Z)/15:1(9Z)/20:0); CL(10:0/15:1(11Z)/15:1(9Z)/20:1(11Z)); CL(10:0/15:1(11Z)/15:1(9Z)/20:1(13Z)); CL(10:0/15:1(11Z)/15:1(9Z)/22:0); CL(10:0/15:1(11Z)/15:1(9Z)/22:1(11Z)); CL(10:0/15:1(11Z)/15:1(9Z)/22:1(9Z)); CL(10:0/15:1(11Z)/15:1(9Z)/24:0); CL(10:0/15:1(11Z)/15:1(9Z)/24:1(11Z)); CL(10:0/15:1(11Z)/15:1(9Z)/24:1(9Z)); CL(10:0/15:1(11Z)/15:1(9Z)/26:0); CL(10:0/15:1(11Z)/15:1(9Z)/26:1(11Z)); CL(10:0/15:1(11Z)/15:1(9Z)/26:1(9Z)); CL(10:0/15:1(11Z)/15:1(9Z)/28:0); CL(10:0/15:1(11Z)/15:1(9Z)/28:1(11Z)); CL(10:0/15:1(11Z)/15:1(9Z)/28:1(9Z)); CL(10:0/15:1(11Z)/15:1(9Z)/30:0); CL(10:0/15:1(11Z)/16:0/23:1(11Z)); CL(10:0/15:1(11Z)/16:0/23:1(9Z)); CL(10:0/15:1(11Z)/16:0/25:0); CL(10:0/15:1(11Z)/16:0/25:1(11Z)); CL(10:0/15:1(11Z)/16:0/25:1(9Z)); CL(10:0/15:1(11Z)/16:0/27:0); CL(10:0/15:1(11Z)/16:0/27:1(11Z)); CL(10:0/15:1(11Z)/16:0/27:1(9Z)); CL(10:0/15:1(11Z)/16:0/29:0); CL(10:0/15:1(11Z)/16:1(11Z)/23:1(11Z)); CL(10:0/15:1(11Z)/16:1(11Z)/23:1(9Z)); CL(10:0/15:1(11Z)/16:1(11Z)/25:0); CL(10:0/15:1(11Z)/16:1(11Z)/25:1(11Z)); CL(10:0/15:1(11Z)/16:1(11Z)/25:1(9Z)); CL(10:0/15:1(11Z)/16:1(11Z)/27:0); CL(10:0/15:1(11Z)/16:1(11Z)/27:1(11Z)); CL(10:0/15:1(11Z)/16:1(11Z)/27:1(9Z)); CL(10:0/15:1(11Z)/16:1(11Z)/29:0); CL(10:0/15:1(11Z)/16:1(9Z)/23:1(11Z)); CL(10:0/15:1(11Z)/16:1(9Z)/23:1(9Z)); CL(10:0/15:1(11Z)/16:1(9Z)/25:0); CL(10:0/15:1(11Z)/16:1(9Z)/25:1(11Z)); CL(10:0/15:1(11Z)/16:1(9Z)/25:1(9Z)); CL(10:0/15:1(11Z)/16:1(9Z)/27:0); CL(10:0/15:1(11Z)/16:1(9Z)/27:1(11Z)); CL(10:0/15:1(11Z)/16:1(9Z)/27:1(9Z)); CL(10:0/15:1(11Z)/16:1(9Z)/29:0); CL(10:0/15:1(11Z)/18:0/23:1(11Z)); CL(10:0/15:1(11Z)/18:0/23:1(9Z)); CL(10:0/15:1(11Z)/18:0/25:0); CL(10:0/15:1(11Z)/18:0/25:1(11Z)); CL(10:0/15:1(11Z)/18:0/25:1(9Z)); CL(10:0/15:1(11Z)/18:0/27:0); CL(10:0/15:1(11Z)/18:0/27:1(11Z)); CL(10:0/15:1(11Z)/18:0/27:1(9Z)); CL(10:0/15:1(11Z)/18:0/29:0); CL(10:0/15:1(11Z)/18:1(11Z)/23:1(11Z)); CL(10:0/15:1(11Z)/18:1(11Z)/23:1(9Z)); CL(10:0/15:1(11Z)/18:1(11Z)/25:0); CL(10:0/15:1(11Z)/18:1(11Z)/25:1(11Z)); CL(10:0/15:1(11Z)/18:1(11Z)/25:1(9Z)); CL(10:0/15:1(11Z)/18:1(11Z)/27:0); CL(10:0/15:1(11Z)/18:1(11Z)/27:1(11Z)); CL(10:0/15:1(11Z)/18:1(11Z)/27:1(9Z)); CL(10:0/15:1(11Z)/18:1(11Z)/29:0); CL(10:0/15:1(11Z)/18:1(9Z)/23:1(11Z)); CL(10:0/15:1(11Z)/18:1(9Z)/23:1(9Z)); CL(10:0/15:1(11Z)/18:1(9Z)/25:0); CL(10:0/15:1(11Z)/18:1(9Z)/25:1(11Z)); CL(10:0/15:1(11Z)/18:1(9Z)/25:1(9Z)); CL(10:0/15:1(11Z)/18:1(9Z)/27:0); CL(10:0/15:1(11Z)/18:1(9Z)/27:1(11Z)); CL(10:0/15:1(11Z)/18:1(9Z)/27:1(9Z)); CL(10:0/15:1(11Z)/18:1(9Z)/29:0); CL(10:0/15:1(11Z)/20:0/23:1(11Z)); CL(10:0/15:1(11Z)/20:0/23:1(9Z)); CL(10:0/15:1(11Z)/20:0/25:0); CL(10:0/15:1(11Z)/20:0/25:1(11Z)); CL(10:0/15:1(11Z)/20:0/25:1(9Z)); CL(10:0/15:1(11Z)/20:0/27:0); CL(10:0/15:1(11Z)/20:0/27:1(11Z)); CL(10:0/15:1(11Z)/20:0/27:1(9Z)); CL(10:0/15:1(11Z)/20:1(11Z)/23:1(11Z)); CL(10:0/15:1(11Z)/20:1(11Z)/23:1(9Z)); CL(10:0/15:1(11Z)/20:1(11Z)/25:0); CL(10:0/15:1(11Z)/20:1(11Z)/25:1(11Z)); CL(10:0/15:1(11Z)/20:1(11Z)/25:1(9Z)); CL(10:0/15:1(11Z)/20:1(11Z)/27:0); CL(10:0/15:1(11Z)/20:1(11Z)/27:1(11Z)); CL(10:0/15:1(11Z)/20:1(11Z)/27:1(9Z)); CL(10:0/15:1(11Z)/20:1(13Z)/23:1(11Z)); CL(10:0/15:1(11Z)/20:1(13Z)/23:1(9Z)); CL(10:0/15:1(11Z)/20:1(13Z)/25:0); CL(10:0/15:1(11Z)/20:1(13Z)/25:1(11Z)); CL(10:0/15:1(11Z)/20:1(13Z)/25:1(9Z)); CL(10:0/15:1(11Z)/20:1(13Z)/27:0); CL(10:0/15:1(11Z)/20:1(13Z)/27:1(11Z)); CL(10:0/15:1(11Z)/20:1(13Z)/27:1(9Z)); CL(10:0/15:1(11Z)/22:0/23:1(11Z)); CL(10:0/15:1(11Z)/22:0/23:1(9Z)); CL(10:0/15:1(11Z)/22:0/25:0); CL(10:0/15:1(11Z)/22:0/25:1(11Z)); CL(10:0/15:1(11Z)/22:0/25:1(9Z)); CL(10:0/15:1(11Z)/22:1(11Z)/23:1(11Z)); CL(10:0/15:1(11Z)/22:1(11Z)/23:1(9Z)); CL(10:0/15:1(11Z)/22:1(11Z)/25:0); CL(10:0/15:1(11Z)/22:1(11Z)/25:1(11Z)); CL(10:0/15:1(11Z)/22:1(11Z)/25:1(9Z)); CL(10:0/15:1(11Z)/22:1(9Z)/23:1(11Z)); CL(10:0/15:1(11Z)/22:1(9Z)/23:1(9Z)); CL(10:0/15:1(11Z)/22:1(9Z)/25:0); CL(10:0/15:1(11Z)/22:1(9Z)/25:1(11Z)); CL(10:0/15:1(11Z)/22:1(9Z)/25:1(9Z)); CL(10:0/15:1(11Z)/23:1(11Z)/24:0); CL(10:0/15:1(11Z)/23:1(11Z)/24:1(11Z)); CL(10:0/15:1(11Z)/23:1(11Z)/24:1(9Z)); CL(10:0/15:1(11Z)/23:1(9Z)/24:0); CL(10:0/15:1(11Z)/23:1(9Z)/24:1(11Z)); CL(10:0/15:1(11Z)/23:1(9Z)/24:1(9Z)); CL(10:0/15:1(9Z)/15:1(11Z)/20:0); CL(10:0/15:1(9Z)/15:1(11Z)/20:1(11Z)); CL(10:0/15:1(9Z)/15:1(11Z)/20:1(13Z)); CL(10:0/15:1(9Z)/15:1(11Z)/22:0); CL(10:0/15:1(9Z)/15:1(11Z)/22:1(11Z)); CL(10:0/15:1(9Z)/15:1(11Z)/22:1(9Z)); CL(10:0/15:1(9Z)/15:1(11Z)/24:0); CL(10:0/15:1(9Z)/15:1(11Z)/24:1(11Z)); CL(10:0/15:1(9Z)/15:1(11Z)/24:1(9Z)); CL(10:0/15:1(9Z)/15:1(11Z)/26:0); CL(10:0/15:1(9Z)/15:1(11Z)/26:1(11Z)); CL(10:0/15:1(9Z)/15:1(11Z)/26:1(9Z)); CL(10:0/15:1(9Z)/15:1(11Z)/28:0); CL(10:0/15:1(9Z)/15:1(11Z)/28:1(11Z)); CL(10:0/15:1(9Z)/15:1(11Z)/28:1(9Z)); CL(10:0/15:1(9Z)/15:1(11Z)/30:0); CL(10:0/15:1(9Z)/15:1(9Z)/20:0); CL(10:0/15:1(9Z)/15:1(9Z)/20:1(11Z)); CL(10:0/15:1(9Z)/15:1(9Z)/20:1(13Z)); CL(10:0/15:1(9Z)/15:1(9Z)/22:0); CL(10:0/15:1(9Z)/15:1(9Z)/22:1(11Z)); CL(10:0/15:1(9Z)/15:1(9Z)/22:1(9Z)); CL(10:0/15:1(9Z)/15:1(9Z)/24:0); CL(10:0/15:1(9Z)/15:1(9Z)/24:1(11Z)); CL(10:0/15:1(9Z)/15:1(9Z)/24:1(9Z)); CL(10:0/15:1(9Z)/15:1(9Z)/26:0); CL(10:0/15:1(9Z)/15:1(9Z)/26:1(11Z)); CL(10:0/15:1(9Z)/15:1(9Z)/26:1(9Z)); CL(10:0/15:1(9Z)/15:1(9Z)/28:0); CL(10:0/15:1(9Z)/15:1(9Z)/28:1(11Z)); CL(10:0/15:1(9Z)/15:1(9Z)/28:1(9Z)); CL(10:0/15:1(9Z)/15:1(9Z)/30:0); CL(10:0/15:1(9Z)/16:0/23:1(11Z)); CL(10:0/15:1(9Z)/16:0/23:1(9Z)); CL(10:0/15:1(9Z)/16:0/25:0); CL(10:0/15:1(9Z)/16:0/25:1(11Z)); CL(10:0/15:1(9Z)/16:0/25:1(9Z)); CL(10:0/15:1(9Z)/16:0/27:0); CL(10:0/15:1(9Z)/16:0/27:1(11Z)); CL(10:0/15:1(9Z)/16:0/27:1(9Z)); CL(10:0/15:1(9Z)/16:0/29:0); CL(10:0/15:1(9Z)/16:1(11Z)/23:1(11Z)); CL(10:0/15:1(9Z)/16:1(11Z)/23:1(9Z)); CL(10:0/15:1(9Z)/16:1(11Z)/25:0); CL(10:0/15:1(9Z)/16:1(11Z)/25:1(11Z)); CL(10:0/15:1(9Z)/16:1(11Z)/25:1(9Z)); CL(10:0/15:1(9Z)/16:1(11Z)/27:0); CL(10:0/15:1(9Z)/16:1(11Z)/27:1(11Z)); CL(10:0/15:1(9Z)/16:1(11Z)/27:1(9Z)); CL(10:0/15:1(9Z)/16:1(11Z)/29:0); CL(10:0/15:1(9Z)/16:1(9Z)/23:1(11Z)); CL(10:0/15:1(9Z)/16:1(9Z)/23:1(9Z)); CL(10:0/15:1(9Z)/16:1(9Z)/25:0); CL(10:0/15:1(9Z)/16:1(9Z)/25:1(11Z)); CL(10:0/15:1(9Z)/16:1(9Z)/25:1(9Z)); CL(10:0/15:1(9Z)/16:1(9Z)/27:0); CL(10:0/15:1(9Z)/16:1(9Z)/27:1(11Z)); CL(10:0/15:1(9Z)/16:1(9Z)/27:1(9Z)); CL(10:0/15:1(9Z)/16:1(9Z)/29:0); CL(10:0/15:1(9Z)/18:0/23:1(11Z)); CL(10:0/15:1(9Z)/18:0/23:1(9Z)); CL(10:0/15:1(9Z)/18:0/25:0); CL(10:0/15:1(9Z)/18:0/25:1(11Z)); CL(10:0/15:1(9Z)/18:0/25:1(9Z)); CL(10:0/15:1(9Z)/18:0/27:0); CL(10:0/15:1(9Z)/18:0/27:1(11Z)); CL(10:0/15:1(9Z)/18:0/27:1(9Z)); CL(10:0/15:1(9Z)/18:0/29:0); CL(10:0/15:1(9Z)/18:1(11Z)/23:1(11Z)); CL(10:0/15:1(9Z)/18:1(11Z)/23:1(9Z)); CL(10:0/15:1(9Z)/18:1(11Z)/25:0); CL(10:0/15:1(9Z)/18:1(11Z)/25:1(11Z)); CL(10:0/15:1(9Z)/18:1(11Z)/25:1(9Z)); CL(10:0/15:1(9Z)/18:1(11Z)/27:0); CL(10:0/15:1(9Z)/18:1(11Z)/27:1(11Z)); CL(10:0/15:1(9Z)/18:1(11Z)/27:1(9Z)); CL(10:0/15:1(9Z)/18:1(11Z)/29:0); CL(10:0/15:1(9Z)/18:1(9Z)/23:1(11Z)); CL(10:0/15:1(9Z)/18:1(9Z)/23:1(9Z)); CL(10:0/15:1(9Z)/18:1(9Z)/25:0); CL(10:0/15:1(9Z)/18:1(9Z)/25:1(11Z)); CL(10:0/15:1(9Z)/18:1(9Z)/25:1(9Z)); CL(10:0/15:1(9Z)/18:1(9Z)/27:0); CL(10:0/15:1(9Z)/18:1(9Z)/27:1(11Z)); CL(10:0/15:1(9Z)/18:1(9Z)/27:1(9Z)); CL(10:0/15:1(9Z)/18:1(9Z)/29:0); CL(10:0/15:1(9Z)/20:0/23:1(11Z)); CL(10:0/15:1(9Z)/20:0/23:1(9Z)); CL(10:0/15:1(9Z)/20:0/25:0); CL(10:0/15:1(9Z)/20:0/25:1(11Z)); CL(10:0/15:1(9Z)/20:0/25:1(9Z)); CL(10:0/15:1(9Z)/20:0/27:0); CL(10:0/15:1(9Z)/20:0/27:1(11Z)); CL(10:0/15:1(9Z)/20:0/27:1(9Z)); CL(10:0/15:1(9Z)/20:1(11Z)/23:1(11Z)); CL(10:0/15:1(9Z)/20:1(11Z)/23:1(9Z)); CL(10:0/15:1(9Z)/20:1(11Z)/25:0); CL(10:0/15:1(9Z)/20:1(11Z)/25:1(11Z)); CL(10:0/15:1(9Z)/20:1(11Z)/25:1(9Z)); CL(10:0/15:1(9Z)/20:1(11Z)/27:0); CL(10:0/15:1(9Z)/20:1(11Z)/27:1(11Z)); CL(10:0/15:1(9Z)/20:1(11Z)/27:1(9Z)); CL(10:0/15:1(9Z)/20:1(13Z)/23:1(11Z)); CL(10:0/15:1(9Z)/20:1(13Z)/23:1(9Z)); CL(10:0/15:1(9Z)/20:1(13Z)/25:0); CL(10:0/15:1(9Z)/20:1(13Z)/25:1(11Z)); CL(10:0/15:1(9Z)/20:1(13Z)/25:1(9Z)); CL(10:0/15:1(9Z)/20:1(13Z)/27:0); CL(10:0/15:1(9Z)/20:1(13Z)/27:1(11Z)); CL(10:0/15:1(9Z)/20:1(13Z)/27:1(9Z)); CL(10:0/15:1(9Z)/22:0/23:1(11Z)); CL(10:0/15:1(9Z)/22:0/23:1(9Z)); CL(10:0/15:1(9Z)/22:0/25:0); CL(10:0/15:1(9Z)/22:0/25:1(11Z)); CL(10:0/15:1(9Z)/22:0/25:1(9Z)); CL(10:0/15:1(9Z)/22:1(11Z)/23:1(11Z)); CL(10:0/15:1(9Z)/22:1(11Z)/23:1(9Z)); CL(10:0/15:1(9Z)/22:1(11Z)/25:0); CL(10:0/15:1(9Z)/22:1(11Z)/25:1(11Z)); CL(10:0/15:1(9Z)/22:1(11Z)/25:1(9Z)); CL(10:0/15:1(9Z)/22:1(9Z)/23:1(11Z)); CL(10:0/15:1(9Z)/22:1(9Z)/23:1(9Z)); CL(10:0/15:1(9Z)/22:1(9Z)/25:0); CL(10:0/15:1(9Z)/22:1(9Z)/25:1(11Z)); CL(10:0/15:1(9Z)/22:1(9Z)/25:1(9Z)); CL(10:0/15:1(9Z)/23:1(11Z)/24:0); CL(10:0/15:1(9Z)/23:1(11Z)/24:1(11Z)); CL(10:0/15:1(9Z)/23:1(11Z)/24:1(9Z)); CL(10:0/15:1(9Z)/23:1(9Z)/24:0); CL(10:0/15:1(9Z)/23:1(9Z)/24:1(11Z)); CL(10:0/15:1(9Z)/23:1(9Z)/24:1(9Z)); CL(10:0/16:0/16:0/16:0); CL(10:0/16:0/16:0/18:0); CL(10:0/16:0/16:0/18:1(11Z)); CL(10:0/16:0/16:0/18:1(9Z)); CL(10:0/16:0/16:0/20:0); CL(10:0/16:0/16:0/20:1(11Z)); CL(10:0/16:0/16:0/20:1(13Z)); CL(10:0/16:0/16:0/22:0); CL(10:0/16:0/16:0/22:1(11Z)); CL(10:0/16:0/16:0/22:1(9Z)); CL(10:0/16:0/16:0/24:0); CL(10:0/16:0/16:0/24:1(11Z)); CL(10:0/16:0/16:0/24:1(9Z)); CL(10:0/16:0/16:0/26:0); CL(10:0/16:0/16:0/26:1(11Z)); CL(10:0/16:0/16:0/26:1(9Z)); CL(10:0/16:0/16:0/28:0); CL(10:0/16:0/16:0/28:1(11Z)); CL(10:0/16:0/16:0/28:1(9Z)); CL(10:0/16:0/16:0/30:0); CL(10:0/16:0/16:1(11Z)/18:0); CL(10:0/16:0/16:1(11Z)/18:1(11Z)); CL(10:0/16:0/16:1(11Z)/18:1(9Z)); CL(10:0/16:0/16:1(11Z)/20:0); CL(10:0/16:0/16:1(11Z)/20:1(11Z)); CL(10:0/16:0/16:1(11Z)/20:1(13Z)); CL(10:0/16:0/16:1(11Z)/22:0); CL(10:0/16:0/16:1(11Z)/22:1(11Z)); CL(10:0/16:0/16:1(11Z)/22:1(9Z)); CL(10:0/16:0/16:1(11Z)/24:0); CL(10:0/16:0/16:1(11Z)/24:1(11Z)); CL(10:0/16:0/16:1(11Z)/24:1(9Z)); CL(10:0/16:0/16:1(11Z)/26:0); CL(10:0/16:0/16:1(11Z)/26:1(11Z)); CL(10:0/16:0/16:1(11Z)/26:1(9Z)); CL(10:0/16:0/16:1(11Z)/28:0); CL(10:0/16:0/16:1(11Z)/28:1(11Z)); CL(10:0/16:0/16:1(11Z)/28:1(9Z)); CL(10:0/16:0/16:1(11Z)/30:0); CL(10:0/16:0/16:1(9Z)/18:0); CL(10:0/16:0/16:1(9Z)/18:1(11Z)); CL(10:0/16:0/16:1(9Z)/18:1(9Z)); CL(10:0/16:0/16:1(9Z)/20:0); CL(10:0/16:0/16:1(9Z)/20:1(11Z)); CL(10:0/16:0/16:1(9Z)/20:1(13Z)); CL(10:0/16:0/16:1(9Z)/22:0); CL(10:0/16:0/16:1(9Z)/22:1(11Z)); CL(10:0/16:0/16:1(9Z)/22:1(9Z)); CL(10:0/16:0/16:1(9Z)/24:0); CL(10:0/16:0/16:1(9Z)/24:1(11Z)); CL(10:0/16:0/16:1(9Z)/24:1(9Z)); CL(10:0/16:0/16:1(9Z)/26:0); CL(10:0/16:0/16:1(9Z)/26:1(11Z)); CL(10:0/16:0/16:1(9Z)/26:1(9Z)); CL(10:0/16:0/16:1(9Z)/28:0); CL(10:0/16:0/16:1(9Z)/28:1(11Z)); CL(10:0/16:0/16:1(9Z)/28:1(9Z)); CL(10:0/16:0/16:1(9Z)/30:0); CL(10:0/16:0/18:0/18:0); CL(10:0/16:0/18:0/18:1(11Z)); CL(10:0/16:0/18:0/18:1(9Z)); CL(10:0/16:0/18:0/20:0); CL(10:0/16:0/18:0/20:1(11Z)); CL(10:0/16:0/18:0/20:1(13Z)); CL(10:0/16:0/18:0/22:0); CL(10:0/16:0/18:0/22:1(11Z)); CL(10:0/16:0/18:0/22:1(9Z)); CL(10:0/16:0/18:0/24:0); CL(10:0/16:0/18:0/24:1(11Z)); CL(10:0/16:0/18:0/24:1(9Z)); CL(10:0/16:0/18:0/26:0); CL(10:0/16:0/18:0/26:1(11Z)); CL(10:0/16:0/18:0/26:1(9Z)); CL(10:0/16:0/18:0/28:0); CL(10:0/16:0/18:0/28:1(11Z)); CL(10:0/16:0/18:0/28:1(9Z)); CL(10:0/16:0/18:1(11Z)/18:1(11Z)); CL(10:0/16:0/18:1(11Z)/18:1(9Z)); CL(10:0/16:0/18:1(11Z)/20:0); CL(10:0/16:0/18:1(11Z)/20:1(11Z)); CL(10:0/16:0/18:1(11Z)/20:1(13Z)); CL(10:0/16:0/18:1(11Z)/22:0); CL(10:0/16:0/18:1(11Z)/22:1(11Z)); CL(10:0/16:0/18:1(11Z)/22:1(9Z)); CL(10:0/16:0/18:1(11Z)/24:0); CL(10:0/16:0/18:1(11Z)/24:1(11Z)); CL(10:0/16:0/18:1(11Z)/24:1(9Z)); CL(10:0/16:0/18:1(11Z)/26:0); CL(10:0/16:0/18:1(11Z)/26:1(11Z)); CL(10:0/16:0/18:1(11Z)/26:1(9Z)); CL(10:0/16:0/18:1(11Z)/28:0); CL(10:0/16:0/18:1(11Z)/28:1(11Z)); CL(10:0/16:0/18:1(11Z)/28:1(9Z)); CL(10:0/16:0/18:1(9Z)/18:1(11Z)); CL(10:0/16:0/18:1(9Z)/18:1(9Z)); CL(10:0/16:0/18:1(9Z)/20:0); CL(10:0/16:0/18:1(9Z)/20:1(11Z)); CL(10:0/16:0/18:1(9Z)/20:1(13Z)); CL(10:0/16:0/18:1(9Z)/22:0); CL(10:0/16:0/18:1(9Z)/22:1(11Z)); CL(10:0/16:0/18:1(9Z)/22:1(9Z)); CL(10:0/16:0/18:1(9Z)/24:0); CL(10:0/16:0/18:1(9Z)/24:1(11Z)); CL(10:0/16:0/18:1(9Z)/24:1(9Z)); CL(10:0/16:0/18:1(9Z)/26:0); CL(10:0/16:0/18:1(9Z)/26:1(11Z)); CL(10:0/16:0/18:1(9Z)/26:1(9Z)); CL(10:0/16:0/18:1(9Z)/28:0); CL(10:0/16:0/18:1(9Z)/28:1(11Z)); CL(10:0/16:0/18:1(9Z)/28:1(9Z)); CL(10:0/16:0/20:0/20:0); CL(10:0/16:0/20:0/20:1(11Z)); CL(10:0/16:0/20:0/20:1(13Z)); CL(10:0/16:0/20:0/22:0); CL(10:0/16:0/20:0/22:1(11Z)); CL(10:0/16:0/20:0/22:1(9Z)); CL(10:0/16:0/20:0/24:0); CL(10:0/16:0/20:0/24:1(11Z)); CL(10:0/16:0/20:0/24:1(9Z)); CL(10:0/16:0/20:0/26:0); CL(10:0/16:0/20:0/26:1(11Z)); CL(10:0/16:0/20:0/26:1(9Z)); CL(10:0/16:0/20:1(11Z)/20:1(11Z)); CL(10:0/16:0/20:1(11Z)/20:1(13Z)); CL(10:0/16:0/20:1(11Z)/22:0); CL(10:0/16:0/20:1(11Z)/22:1(11Z)); CL(10:0/16:0/20:1(11Z)/22:1(9Z)); CL(10:0/16:0/20:1(11Z)/24:0); CL(10:0/16:0/20:1(11Z)/24:1(11Z)); CL(10:0/16:0/20:1(11Z)/24:1(9Z)); CL(10:0/16:0/20:1(11Z)/26:0); CL(10:0/16:0/20:1(11Z)/26:1(11Z)); CL(10:0/16:0/20:1(11Z)/26:1(9Z)); CL(10:0/16:0/20:1(13Z)/20:1(11Z)); CL(10:0/16:0/20:1(13Z)/20:1(13Z)); CL(10:0/16:0/20:1(13Z)/22:0); CL(10:0/16:0/20:1(13Z)/22:1(11Z)); CL(10:0/16:0/20:1(13Z)/22:1(9Z)); CL(10:0/16:0/20:1(13Z)/24:0); CL(10:0/16:0/20:1(13Z)/24:1(11Z)); CL(10:0/16:0/20:1(13Z)/24:1(9Z)); CL(10:0/16:0/20:1(13Z)/26:0); CL(10:0/16:0/20:1(13Z)/26:1(11Z)); CL(10:0/16:0/20:1(13Z)/26:1(9Z)); CL(10:0/16:0/22:0/22:0); CL(10:0/16:0/22:0/22:1(11Z)); CL(10:0/16:0/22:0/22:1(9Z)); CL(10:0/16:0/22:0/24:0); CL(10:0/16:0/22:0/24:1(11Z)); CL(10:0/16:0/22:0/24:1(9Z)); CL(10:0/16:0/22:1(11Z)/22:1(11Z)); CL(10:0/16:0/22:1(11Z)/22:1(9Z)); CL(10:0/16:0/22:1(11Z)/24:0); CL(10:0/16:0/22:1(11Z)/24:1(11Z)); CL(10:0/16:0/22:1(11Z)/24:1(9Z)); CL(10:0/16:0/22:1(9Z)/22:1(11Z)); CL(10:0/16:0/22:1(9Z)/22:1(9Z)); CL(10:0/16:0/22:1(9Z)/24:0); CL(10:0/16:0/22:1(9Z)/24:1(11Z)); CL(10:0/16:0/22:1(9Z)/24:1(9Z)); CL(10:0/16:0/23:1(11Z)/23:1(11Z)); CL(10:0/16:0/23:1(11Z)/23:1(9Z)); CL(10:0/16:0/23:1(9Z)/23:1(11Z)); CL(10:0/16:0/23:1(9Z)/23:1(9Z)); CL(10:0/16:1(11Z)/16:1(11Z)/18:0); CL(10:0/16:1(11Z)/16:1(11Z)/18:1(11Z)); CL(10:0/16:1(11Z)/16:1(11Z)/18:1(9Z)); CL(10:0/16:1(11Z)/16:1(11Z)/20:0); CL(10:0/16:1(11Z)/16:1(11Z)/20:1(11Z)); CL(10:0/16:1(11Z)/16:1(11Z)/20:1(13Z))